Reaction: cytidine(32) in tRNA + S-adenosyl-L-methionine = 2'-O-methylcytidine(32) in tRNA + S-adenosyl-L-homocysteine
Not balanced or not checked.
Compounds:
- cytidine(32) in tRNA (MNXM1090022; rheaG:10288)
- S-adenosyl-L-methionine (MNXM1363767; chebi:59789), C15H23N6O5S, charge 1, SMILES C[S+](CC[C@H]([NH3+])C(=O)[O-])C[C@H]1O[C@@H](N2C=NC3=C2N=CN=C3N)[C@H](O)[C@@H]1O
- 2'-O-methylcytidine(32) in tRNA (MNXM1090023; rheaG:10289)
- S-adenosyl-L-homocysteine (MNXM1102167; chebi:57856), C14H20N6O5S, charge 0, SMILES NC1=NC=NC2=C1N=CN2[C@@H]1O[C@H](CSCC[C@H]([NH3+])C(=O)[O-])[C@@H](O)[C@H]1O

The same reaction in each source database:
- Rhea: cytidine(32) in tRNA + S-adenosyl-L-methionine = 2'-O-methylcytidine(32) in tRNA + S-adenosyl-L-homocysteine + H(+)

Names: tRNA (cytidine(32)/uridine(32)-2'-O)-methyltransferase
EC numbers: 2.1.1.200 (tRNA (cytidine(32)/uridine(32)-2'-O)-methyltransferase)
Source identifiers: Rhea 42932
MetaNetX MNXR168245
